HSPB9 (heat shock protein, alpha-crystallin-related, B9)
Signalling relations curated in SPIKE. Organism: Homo sapiens.

Interacts with: CTCF (Y2H) [PMID 17145710]; DYNLT1 (Y2H) [PMID 17145710]; NUDT5 (Y2H) [PMID 17145710]